FnrN/FixK/AadR regulon
Rhizobium sp. NGR234, RegPrecise 3

Biological process: Oxidative stress response; Nitrogen fixation
Effector: Oxygen
Regulator family: CRP
Regulator locus tag: NGR_b00800, NGR_c18100
Regulog: FnrN/FixK/AadR - Rhizobiales
Regulator type: Transcription factor
Regulation mode: repressor (activator)
Size: 29 genes in 11 operons
Method: comparative genomics reconstruction; positions are relative to the first gene's start codon

Regulated operons:
- ctaC-ctaD-ctaB-ctaX-ctaG-ctaE. Site: GGTTTGATCCTGATCAAGCG at -38 (score 5.5). Genes: ctaC (NGR_c05230): Cytochrome c oxidase polypeptide II (EC 1.9.3.1); ctaD (NGR_c05240): Cytochrome c oxidase polypeptide I (EC 1.9.3.1); ctaB (NGR_c05250): Heme O synthase, protoheme IX farnesyltransferase (EC 2.5.1.-) COX10-CtaB; ctaX (NGR_c05260): Hypothetical protein in cta gene cluster; ctaG (NGR_c05270): Cytochrome oxidase biogenesis protein Cox11-CtaG, copper delivery to Cox1; ctaE (NGR_c05280): Cytochrome c oxidase polypeptide III (EC 1.9.3.1).
- ccoN-ccoO-ccoP. Site: ACCTTGATCTGAATCAAGGC at -115 (score 5.5). Genes: ccoN (NGR_c17990): Cytochrome c oxidase subunit CcoN (EC 1.9.3.1); ccoO (NGR_c17980): Cytochrome c oxidase subunit CcoO (EC 1.9.3.1); ccoP (NGR_c17970): Cytochrome c oxidase subunit CcoP (EC 1.9.3.1).
- ccoG-ccoH-ccoI-ccoS. Site: GACTTGACGCAGATCAAGGT at -79 (score 5.3). Genes: ccoG (NGR_c17930): Type cbb3 cytochrome oxidase biogenesis protein CcoG, involved in Cu oxidation; ccoH (NGR_c17920): Type cbb3 cytochrome oxidase biogenesis protein CcoH; ccoI (NGR_c17910): Type cbb3 cytochrome oxidase biogenesis protein CcoI; Copper-translocating P-type ATPase (EC 3.6.3.4); ccoS (NGR_c17900): Type cbb3 cytochrome oxidase biogenesis protein CcoS, involved in heme b insertion.
- ompW. Site: CGGTTGATCTCGATCAATAT at -100 (score 5.1). Genes: ompW (NGR_a02570): Outer membrane protein W precursor.
- adhA. Site: ATCTTGATGGAGGTCAAGGG at -21 (score 5). Genes: adhA (NGR_c03790): Alcohol dehydrogenase (EC 1.1.1.1), zinc containing.
- napE-napF-napD-napA-napB-napC. Site: TAATTGACGAAAATCAATTT at -130 (score 4.7). Genes: napE (NGR_c09990): Periplasmic nitrate reductase component NapE; napF (NGR_c10000): Periplasmic nitrate reductase, ferredoxin-type protein NapF; napD (NGR_c10010): Periplasmic nitrate reductase component NapD; napA (NGR_c10020): Periplasmic nitrate reductase precursor (EC 1.7.99.4); napB (NGR_c10030): Nitrate reductase cytochrome c550-type subunit; napC (NGR_c10040): Cytochrome c-type protein NapC.
- hemA. Site: TGCTTGACTTCGATCAAAGT at -156 (score 5.2). Genes: hemA (NGR_c30700): 5-aminolevulinate synthase (EC 2.3.1.37).
- nirK-nirV-nnrR. Sites: TCTTTGACAATTGGCAAAGA at -196 (score 3.6); TATTTGTTCCACCTCAAAGA at -92 (score 4.5). Genes: nirK (NGR_c09950): Copper-containing nitrite reductase (EC 1.7.2.1); nirV (NGR_c09960): Nitrite reductase accessory protein NirV; nnrR (NGR_c09970): Nitric oxide stress response transcriptional regulator NnrR, Crp family.
- Atu8040-nnrU. Site: TCTTTGCGCTTGATCAAAGA at -64 (score 4.7). Genes: Atu8040 (NGR_c09830): Conserved hypothetical protein; nnrU (NGR_c09820): NnrU family protein, required for expression of nitric oxide and nitrite reductases (Nir and Nor).
- paz. Site: TGTTTGACAGACATCAAAGA at -92 (score 4.7). Genes: paz (NGR_c09980): pseudoazurin.
- fnrN. Sites: TTTTTGATCTGGATCAAGTG at -162 (score 5.5); AAATTGACATTCGTCAGTTC at -123 (score 3.7). Genes: fnrN (NGR_c18100): Nitrogen fixation and oxygen response transcriptional regulator FnrN, Crp family.
